MNXR198205: UDP-glucose:vomilenine 21-O-beta-D-glucosyltransferase

Reaction: UDP (MNXM1102128) + raucaffricine (MNXM1371434) + H(+) (MNXM1) = UDP-alpha-D-glucose (MNXM1364019) + vomilenine (MNXM726775)
Mass and charge balanced.
EC numbers: 2.4.1.219 (vomilenine glucosyltransferase)

The same reaction in each source database:
- KEGG R05882 (UDP-glucose:vomilenine 21-O-beta-D-glucosyltransferase): UDP-glucose + Vomilenine <=> UDP + Raucaffricine
- Rhea 19385: vomilenine + UDP-alpha-D-glucose = raucaffricine + UDP + H(+)
- ModelSEED rxn04112 (UDP-glucose:vomilenine 21-O-beta-D-glucosyltransferase; R05882; UDPG:vomilenine 21-beta-D-glucosyltransferase; vomilenine glucosyltransferase): UDP-glucose + Vomilenine = UDP + Raucaffricine
- ModelSEED rxn17568 (UDPG:vomilenine 21-beta-D-glucosyltransferase; 2.4.1.219-RXN.c; UDP-glucose:vomilenine 21-O-beta-D-glucosyltransferase; vomilenine glucosyltransferase): Vomilenine + UDP-GLUCOSE = UDP + Raucaffricine
